mir-206
Type: microRNA
Organism: Homo sapiens
Identifier: URS0000389B41_9606

Curated causal relations that act on it:
MYF5 (Myogenic factor 5) up-regulates the quantity of mir-206 (microRNA) by transcriptional regulation.
  Evidence (PMID 16731620; Mus musculus): Moreover, both loci encoding miR-1, miR-1-1, and miR-1-2, and two of the three encoding miR-133, miR-133a-1 and miR-133a-2, are strongly induced during myogenesis.[…]By using CHIP analysis, we demonstrate that the myogenic factors Myogenin and MyoD bind to regions upstream of these microRNAs and, therefore, are likely to regulate their expression.